Solifenacin Succinate
Mus musculus, Comparative Toxicogenomics Database, MeSH D000069464

Interactions in context:
- Solifenacin Succinate binds to and results in decreased activity of CHRM3 protein (PMID 11488427)
